EC 1.18.1.3: ferredoxin--NAD(+) reductase

Class: Oxidoreductases (EC 1.-.-.-) > Acting on iron-sulfur proteins as donors (EC 1.18.-.-) > With NAD(+) or NADP(+) as acceptor (EC 1.18.1.-)
Reaction catalysed:
- 2 reduced [2Fe-2S]-[ferredoxin] + NAD(+) + H(+) = 2 oxidized [2Fe-2S]-[ferredoxin] + NADH
- reduced 2[4Fe-4S]-[ferredoxin] + NAD(+) + H(+) = oxidized 2[4Fe-4S]-[ferredoxin] + NADH
Rhea reactions: 2 reduced [2Fe-2S]-[ferredoxin] + NAD(+) + H(+) = 2 oxidized [2Fe-2S]-[ferredoxin] + NADH (RHEA:16521); reduced 2[4Fe-4S]-[ferredoxin] + NAD(+) + H(+) = oxidized 2[4Fe-4S]-[ferredoxin] + NADH (RHEA:76991); reduced [4Fe-4S]/[3Fe-4S]-[ferredoxin] + NAD(+) + H(+) = oxidized [4Fe-4S]/[3Fe-4S]-[ferredoxin] + NADH (RHEA:76999)
Comments:
- The reaction is written for a [2Fe-2S] ferredoxin, which is characteristic of some mono- and dioxygenase systems.
- Some anaerobic bacteria have a 2[4Fe-4S] ferredoxin, which transfers two electrons.
Cofactors recorded on its proteins: FAD (41), [2Fe-2S] cluster (10), heme (1), Mg(2+) (1)
Pathways recorded on its proteins:
- Aromatic compound metabolism; 3-phenylpropanoate degradation (16)
- Xenobiotic degradation; toluene degradation (4)
- Aromatic compound metabolism; anthranilate degradation via hydroxylation; catechol from anthranilate (2)
- Aromatic compound metabolism; benzene degradation; catechol from benzene (2)
- Xenobiotic degradation; biphenyl degradation (2)
- Xenobiotic degradation; benzoate degradation via CoA ligation (1)
- Aromatic compound metabolism; p-cumate degradation; acetaldehyde and pyruvate from p-cumate (1)
- Aromatic compound metabolism (1)

Swiss-Prot proteins (41 in 33 organisms):
- Acinetobacter baylyi (strain ATCC 33305 / BD413 / ADP1): antC (O85675), benC (P07771)
- Burkholderia cepacia (Pseudomonas cepacia): andAa (Q84BZ0), cbdC (Q51603)
- Burkholderia sp. (strain RASC): dntAa (Q45692)
- Cupriavidus sp. (strain PS12): tecA4 (O24679)
- Ectopseudomonas mendocina (Pseudomonas mendocina): tmoF (Q03304)
- Escherichia coli (strain 55989 / EAEC): hcaD (B7LDD4)
- Escherichia coli (strain ATCC 8739 / DSM 1576 / NBRC 3972 / NCIMB 8545 / WDCM 00012 / Crooks): hcaD (B1IVT5)
- Escherichia coli (strain K12 / DH10B): hcaD (B1XB17)
- Escherichia coli (strain K12 / MC4100 / BW2952): hcaD (C4ZXB7)
- Escherichia coli (strain K12): hcaD (P77650)
- Escherichia coli (strain SE11): hcaD (B6I5B5)
- Escherichia coli (strain SMS-3-5 / SECEC): hcaD (B1LNJ8)
- Escherichia coli O139:H28 (strain E24377A / ETEC): hcaD (A7ZPY5)
- Escherichia coli O157:H7: hcaD (Q8XA71)
- Escherichia coli O157:H7 (strain EC4115 / EHEC): hcaD (B5Z115)
- Escherichia coli O17:K52:H18 (strain UMN026 / ExPEC): hcaD (B7N6C9)
- Escherichia coli O7:K1 (strain IAI39 / ExPEC): hcaD (B7NRJ1)
- Escherichia coli O9:H4 (strain HS): hcaD (A8A348)
- Metapseudomonas resinovorans (Pseudomonas resinovorans): carAd (Q8GI14)
- Paraburkholderia terrae: chcA (A0ABN6JNX6)
- Paraburkholderia xenovorans (strain LB400): bphG (P37337)
- Photorhabdus laumondii subsp. laumondii (strain DSM 15139 / CIP 105565 / TT01) (Photorhabdus luminescens subsp. laumondii): hcaD (Q7N4V5)
- Pseudomonas putida (Arthrobacter siderocapsulatus): bedA (Q07946), bnzD (P08087), cmtAa (Q51973), todA (P0C621), xylA (P21394), xylZ (P23101)
- Pseudomonas putida (strain ATCC 700007 / DSM 6899 / JCM 31910 / BCRC 17059 / LMG 24140 / F1): todA (A5W4E9)
- Rhizorhabdus wittichii (strain DC-6 / KACC 16600) (Sphingomonas wittichii): cndC1 (X5CY81)
- Rhodococcus jostii (strain RHA1): bphA4 (Q0S032)
- Shigella flexneri serotype 5b (strain 8401): hcaD (Q0T1X7)
- Shigella sonnei (strain Ss046): hcaD (Q3YZ11)
- Sinomonas cyclohexanicum (Corynebacterium cyclohexanicum): chcAb (A0ABM7PSF0)
- Sphingomonas sp: fdr (D5IGG6)
- Stenotrophomonas maltophilia (Pseudomonas maltophilia) (Xanthomonas maltophilia): ddmA1 (Q5S3I2), ddmA2 (Q5S3I1)
- Streptomyces griseus: P24134
- Xanthobacter versatilis: xamoF (A7IPX7)
